An enzyme

[Reaction]
* 24-methylidenelophenol + 6 ferrocytochrome b5 + 3 O2 + 6 H+ = 3beta-hydroxyergosta-7,24(241)-dien-4alpha-carboxylate + 6 ferricytochrome b5 + 4 H2O (overall reaction)
* (1a) 24-methylidenelophenol + 2 ferrocytochrome b5 + O2 + 2 H+ = 4alpha-(hydroxymethyl)ergosta-7,24(241)-dien-3beta-ol + 2 ferricytochrome b5 + H2O
* (1b) 4alpha-(hydroxymethyl)ergosta-7,24(241)-dien-3beta-ol + 2 ferrocytochrome b5 + O2 + 2 H+ = 4alpha-formylergosta-7,24(241)-dien-3beta-ol + 2 ferricytochrome b5 + 2 H2O
* (1c) 4alpha-formylergosta-7,24(241)-dien-3beta-ol + 2 ferrocytochrome b5 + O2 + 2 H+ = 3beta-hydroxyergosta-7,24(241)-dien-4alpha-carboxylate + 2 ferricytochrome b5 + H2O

[Reactions in KEGG]
* 24-Ethylidenelophenol + 6 Ferrocytochrome b5 + 3 Oxygen + 6 H+ <=> 4alpha-Carboxy-stigmasta-7,24(24(1))-dien-3beta-ol + 6 Ferricytochrome b5 + 4 H2O (R12379)
* 24-Methylenelophenol + 6 Ferrocytochrome b5 + 3 Oxygen + 6 H+ <=> 3beta-Hydroxyergosta-7,24(24(1))-dien-4alpha-carboxylate + 6 Ferricytochrome b5 + 4 H2O (R12378)
* 24-Methylenelophenol + 2 Ferrocytochrome b5 + Oxygen + 2 H+ <=> 4alpha-(Hydroxymethyl)ergosta-7,24(24(1))-dien-3beta-ol + 2 Ferricytochrome b5 + H2O (R12372)
* 4alpha-(Hydroxymethyl)ergosta-7,24(24(1))-dien-3beta-ol + 2 Ferrocytochrome b5 + Oxygen + 2 H+ <=> 4alpha-Formylergosta-7,24(24(1))-dien-3beta-ol + 2 Ferricytochrome b5 + 2 H2O (R12373)
* 4alpha-Formylergosta-7,24(24(1))-dien-3beta-ol + 2 Ferrocytochrome b5 + Oxygen + 2 H+ <=> 3beta-Hydroxyergosta-7,24(24(1))-dien-4alpha-carboxylate + 2 Ferricytochrome b5 + H2O (R12374)

[Substrates]
* 24-methylidenelophenol; ferrocytochrome b5; O2; H+; 4alpha-(hydroxymethyl)ergosta-7,24(241)-dien-3beta-ol; 4alpha-formylergosta-7,24(241)-dien-3beta-ol

[Products]
* 3beta-hydroxyergosta-7,24(241)-dien-4alpha-carboxylate; ferricytochrome b5; H2O; 4alpha-(hydroxymethyl)ergosta-7,24(241)-dien-3beta-ol; 4alpha-formylergosta-7,24(241)-dien-3beta-ol

[Pathways]
* Steroid biosynthesis (map00100)
* Metabolic pathways (map01100)
* Biosynthesis of secondary metabolites (map01110)

This enzyme is plant 4alpha-monomethylsterol monooxygenase.
EC 1.14.18.11
Class: Oxidoreductases > Acting on paired donors, with incorporation or reduction of molecular oxygen > With another compound as one donor, and incorporation of one atom of oxygen into the other donor
Systematic name: 24-ethylidenelophenol,ferrocytochrome-b5:oxygen oxidoreductase (C-4alpha-methyl-hydroxylating)
Also called: SMO2 (gene name)

[Comment]
* This plant enzyme catalyses a step in the biosynthesis of sterols. It acts on the methyl group of the 4alpha-methylated intermediates 24-ethylidenelophenol and 24-methylidenelophenol and catalyses three successive oxidations, turning it into a carboxyl group. The carboxylate is subsequently removed by EC 1.1.1.418, plant 3beta-hydroxysteroid-4alpha-carboxylate 3-dehydrogenase (decarboxylating). Unlike the fungal/animal enzyme EC 1.14.18.9, 4alpha-methylsterol monooxygenase, this enzyme is not able to act on 4,4-dimethylated substrates. That activity, which occurs earlier in the pathway, is performed in plants by a second enzyme, EC 1.14.18.10, plant 4,4-dimethylsterol C-4alpha-methyl-monooxygenase.

[Orthologs]
* plant 4alpha-monomethylsterol monooxygenase (SMO2, K14424): Arabidopsis SMO2-1, SMO2-2

[History]
* EC 1.14.18.11 created 2019

[References]
* Pascal S et al. Plant sterol biosynthesis. Identification and characterization of two distinct microsomal oxidative enzymatic systems involved in sterol C4-demethylation. J Biol Chem 268:11639-54 (1993) PMID:8505296
* Rahier A et al. The role of cytochrome b5 in 4alpha-methyl-oxidation and C5(6) desaturation of plant sterol precursors. Biochem Biophys Res Commun 236:434-7 (1997) PMID:9240456
* Darnet S et al. Functional identification of sterol-4alpha-methyl oxidase cDNAs from Arabidopsis thaliana by complementation of a yeast erg25 mutant lacking sterol-4alpha-methyl oxidation. FEBS Lett 508:39-43 (2001) PMID:11707264
* Darnet S and Rahier A. Plant sterol biosynthesis: identification of two distinct families of sterol 4alpha-methyl oxidases. Biochem J 378:889-98 (2004) PMID:14653780
